# TTC3 (tetratricopeptide repeat domain 3)

Organism: Homo sapiens
Source: UbiBrowser, known E3 ligase substrates

E3 family: RING

Substrates (3):
- AKT1 (AKT serine/threonine kinase 1): E3 ubiquitin-protein ligase that mediates the ubiquitination and subsequent degradation of phosphorylated Akt (AKT1, AKT2 and AKT3) in the nucleus
- AKT2 (AKT serine/threonine kinase 2): E3 ubiquitin-protein ligase that mediates the ubiquitination and subsequent degradation of phosphorylated Akt (AKT1, AKT2 and AKT3) in the nucleus
- AKT3 (AKT serine/threonine kinase 3): E3 ubiquitin-protein ligase that mediates the ubiquitination and subsequent degradation of phosphorylated Akt (AKT1, AKT2 and AKT3) in the nucleus
